Organism: Arabidopsis thaliana
Source: AraCyc PMN 17

Steps:
1. L-glutamate + ATP => γ-L-glutamyl 5-phosphate + ADP (EC 2.7.2.11)
   enzyme: d1-pyrroline-5-carboxylate synthase B, encoded by AT3G55610; evidence: PMID 9351242
2. γ-L-glutamyl 5-phosphate + NADPH + H+ => L-glutamate 5-semialdehyde + phosphate + NADP+ (EC 1.2.1.41)
   enzyme: glutamate-5-semialdehyde dehydrogenase, encoded by P5CS1 (AT2G39800); evidence: PMID 1384052, 7657626, 9351242, 15032841. Note: The mothbean delta1-pyrroline-5-carboxylate synthetase (P5CS) has both gamma-glutamyl kinase and glutamic-gamma-semialdehyde dehydrogenase activities. The two enzymatic domains correspond to the ProB and ProA proteins of Escherichia coli. The gamma-glutamyl kinase activity of the mothbean P5CS is 50% inhibited by 6 mM proline. The E.coli gamma-glutamyl kinase (ProB) is 30 times more sensitive to proline feedback regulation, which showed a 50% inhibition at 0.2 mM proline [PMID 1384052]. A point mutation that changed the residue 129 of the mothbean P5CS from alanine to phenylalanine significantly reduced the proline feedback inhibition [PMID 7657626]. There are two P5CS genes in the Arabidopsis genome. Both genes are induced by drought, salt and ABA. The two genes are however differentially regulated at tissue level. The AtP5CS1 gene is expressed in non-dividing mature tissues, whereas, the AtP5CS2 gene is mainly expressed in dividing tissues [PMID 9351242]. There are two P5CS genes in Medicago. Measurement of transcripts level of the two genes under normal and salt-stressed conditions indicated that P5CS1 is the housekeeping isoform and that P5CS2 is a stress-specific isoform [PMID 15032841].
   enzyme: d1-pyrroline-5-carboxylate synthase B, encoded by AT3G55610; evidence: PMID 9351242
3. L-glutamate + L-glutamate 5-semialdehyde <=> L-ornithine + 2-oxoglutarate (EC 2.6.1.13)
   no enzyme is linked to this step in the database

Genes (6): P5CS2, P5CS1, GDH3, GDH2, GDH1, DELTA-OAT

Pathway name: L-ornithine biosynthesis II

Identifier: ARGININE-SYN4-PWY
Pathway class: L-Ornithine Biosynthesis
Linked pathways: L-ornithine -> urea cycle -> nitric oxide biosynthesis II (mammals)
References: PMID 12633501, 8207021, 8761662, 2507357

Summary:
Supporting evidence for this pathway in Arabidopsis thaliana col: This pathway is on the list of Accept-If-Predicted Pathways (AIPP) generated for the COMET project, which includes pathways that are present widely throughout the plant kingdom. The AIPP list contains pathways that are automatically accepted if they are predicted for any plant species database. However, AIPP pathways are not automatically imported into databases if they are not predicted by the Pathologic program. Summary from MetaCyc: General Background L-ornithine is an amino acid, but it is not a component of proteins nor is it coded for by DNA. In mammals, it plays a role in the urea cycle for the disposal of ammonia where it is synthesized from L-arginine by arginase 1. It is also a precursor of L-arginine synthesis in the urea cycle and nitric oxide biosynthesis II (mammals). The initial steps of ornithine biosynthesis in lower organisms proceeds either via N acetylated intermediates or the use of a dedicated carrier protein to protect the intermediates. This is presumed to prevent the spontaneous cyclization of glutamate derivatives, which leads to proline biosynthesis [PMID 12633501]. Indeed in mammals, L-glutamate-5-semialdehyde can spontaneously cyclize to (S)-1-pyrroline-5-carboxylate, an intermediate in L-proline biosynthesis I. In lower organisms that lack the nitric oxide biosynthesis II (mammals) and urea cycle, ornithine participates in the de novo biosynthesis of L-arginine. About this Pathway This pathway describes the de novo biosynthesis of L-ornithine from 2-oxoglutarate which occurs in the mitochondria. L-glutamate is formed from 2-oxoglutarate within the mitochondrial matrix by the mitochondrial glutamate dehydrogenases [PMID 8207021]. L-glutamate is then converted to L-glutamate-5-semialdehyde by mitochondrial δ-1-pyrroline-5-carboxylate synthase [PMID 8761662]. The conversion of L-glutamate-5-semialdehyde to L-ornithine occurs within the mitochondrial lumen by ornithine aminotransferase [PMID 2507357]. At this point, L-ornithine can enter either nitric oxide biosynthesis II (mammals) or urea cycle to synthesize L-arginine.
